Dimethyl Fumarate
Mus musculus, Comparative Toxicogenomics Database, MeSH D000069462

Dimethyl Fumarate results in increased expression of mRNA:
- mt-Co3, mt-Cytb, Gclc, Gclm, Gsr, Mterf1a, Mterf3, mt-Nd1, mt-Nd2, mt-Nd5, Nqo1, Polg2, Polrmt, Ssbp1, Tfam, Tfb1m, Tfb2m, Twnk (PMID 27277809)
- Hmox1 (PMID 23942037)

Dimethyl Fumarate results in increased expression of protein:
- Nfe2l2, Sqstm1 (PMID 29950142)
- Hmox1 (PMID 23942037)

Dimethyl Fumarate results in increased expression of protein alternative form:
- Lamp2 (PMID 29950142)

Interactions in context:
- Dimethyl Fumarate inhibits the reaction [[sodium arsenite co-treated with CSF1R protein co-treated with TNFSF11 protein] results in increased expression of ATP6V0D2 mRNA] (PMID 30742845)
- Dimethyl Fumarate inhibits the reaction [1-Methyl-4-phenyl-1,2,3,6-tetrahydropyridine results in increased expression of CCL2 mRNA] (PMID 27277809)
- Dimethyl Fumarate inhibits the reaction [1-Methyl-4-phenyl-1,2,3,6-tetrahydropyridine results in increased expression of CD68 mRNA] (PMID 27277809)
- NFE2L2 protein affects the reaction [Dimethyl Fumarate results in increased expression of COX3 mRNA] (PMID 27277809)
- Dimethyl Fumarate inhibits the reaction [[sodium arsenite co-treated with CSF1R protein co-treated with TNFSF11 protein] results in increased expression of CTSK mRNA] (PMID 30742845)
- NFE2L2 protein affects the reaction [Dimethyl Fumarate results in increased expression of CYTB mRNA] (PMID 27277809)
- NFE2L2 protein affects the reaction [Dimethyl Fumarate results in increased expression of GCLC mRNA] (PMID 27277809)
- NFE2L2 protein affects the reaction [Dimethyl Fumarate results in increased expression of GCLM mRNA] (PMID 27277809)
- Dimethyl Fumarate inhibits the reaction [sodium aescinate results in decreased expression of GPX4 protein] (PMID 38364601)
- Dimethyl Fumarate inhibits the reaction [T-2 Toxin results in increased cleavage of GSDMD protein] (PMID 39617286)
- NFE2L2 protein affects the reaction [Dimethyl Fumarate results in increased expression of GSR mRNA] (PMID 27277809)
- Dimethyl Fumarate inhibits the reaction [sodium aescinate results in increased expression of HAVCR1] (PMID 38364601)
- Dimethyl Fumarate inhibits the reaction [T-2 Toxin results in increased expression of HMGB1 protein] (PMID 39617286)
- Acetylcysteine inhibits the reaction [Dimethyl Fumarate results in increased expression of HMOX1 protein] (PMID 23942037)
- HMOX1 protein inhibits the reaction [Dimethyl Fumarate inhibits the reaction [Lipopolysaccharides results in increased abundance of Dinoprostone]] (PMID 23942037)
- NFE2L2 protein affects the reaction [Dimethyl Fumarate results in increased expression of HMOX1 mRNA] (PMID 27277809)
- NFE2L2 protein affects the reaction [Dimethyl Fumarate results in increased expression of HMOX1 protein] (PMID 29950142)
- Dimethyl Fumarate inhibits the reaction [IFNG protein results in increased abundance of Dinoprostone] (PMID 23942037)
- Dimethyl Fumarate inhibits the reaction [IFNG protein results in increased abundance of Nitrites] (PMID 23942037)
- tin protoporphyrin IX inhibits the reaction [Dimethyl Fumarate inhibits the reaction [IFNG protein results in increased abundance of Nitrites]] (PMID 23942037)
- Dimethyl Fumarate inhibits the reaction [T-2 Toxin results in increased expression of IL18 protein] (PMID 39617286)
- Dimethyl Fumarate inhibits the reaction [T-2 Toxin results in increased cleavage of IL1B protein] (PMID 39617286)
- NFE2L2 protein affects the reaction [Dimethyl Fumarate results in increased expression of LAMP2 protein alternative form] (PMID 29950142)
- NFE2L2 protein affects the reaction [Dimethyl Fumarate results in increased expression of MTERF1A mRNA] (PMID 27277809)
- NFE2L2 protein affects the reaction [Dimethyl Fumarate results in increased expression of MTERF3 mRNA] (PMID 27277809)
- NFE2L2 protein affects the reaction [Dimethyl Fumarate results in increased expression of ND1 mRNA] (PMID 27277809)
- NFE2L2 protein affects the reaction [Dimethyl Fumarate results in increased expression of ND2 mRNA] (PMID 27277809)
- NFE2L2 protein affects the reaction [Dimethyl Fumarate results in increased expression of ND5 mRNA] (PMID 27277809)
- Dimethyl Fumarate inhibits the reaction [sodium aescinate results in decreased expression of NFE2L2 protein] (PMID 38364601)
- NFE2L2 protein affects the reaction [Dimethyl Fumarate results in increased expression of NQO1 mRNA] (PMID 27277809)
- NFE2L2 protein affects the reaction [Dimethyl Fumarate results in increased expression of POLG2 mRNA] (PMID 27277809)
- NFE2L2 protein affects the reaction [Dimethyl Fumarate results in increased expression of POLRMT mRNA] (PMID 27277809)
- NFE2L2 protein affects the reaction [Dimethyl Fumarate results in increased expression of SQSTM1 protein] (PMID 29950142)
- NFE2L2 protein affects the reaction [Dimethyl Fumarate results in increased expression of SSBP1 mRNA] (PMID 27277809)
- NFE2L2 protein affects the reaction [Dimethyl Fumarate results in increased expression of TFAM mRNA] (PMID 27277809)
- NFE2L2 protein affects the reaction [Dimethyl Fumarate results in increased expression of TFB1M mRNA] (PMID 27277809)
- NFE2L2 protein affects the reaction [Dimethyl Fumarate results in increased expression of TFB2M mRNA] (PMID 27277809)
- NFE2L2 protein affects the reaction [Dimethyl Fumarate results in increased expression of TWNK mRNA] (PMID 27277809)
- NFE2L2 protein inhibits the reaction [Dimethyl Fumarate inhibits the reaction [Lipopolysaccharides results in increased abundance of Dinoprostone]] (PMID 23942037)
- NFE2L2 protein promotes the reaction [Dimethyl Fumarate inhibits the reaction [Lipopolysaccharides results in increased abundance of Nitrites]] (PMID 23942037)
- Dimethyl Fumarate inhibits the reaction [1-Methyl-4-phenyl-1,2,3,6-tetrahydropyridine results in increased expression of TNF mRNA] (PMID 27277809)

Effects on cell and tissue processes:
- Dimethyl Fumarate inhibits the reaction [T-2 Toxin results in increased apoptotic process], in Hippocampus, Neurons, Cell Line, Transformed (PMID 39617286)
- Dimethyl Fumarate results in increased cell death, in Embryo, Mammalian, Fibroblasts, Cells, Cultured (PMID 27277809)
- Dimethyl Fumarate inhibits the reaction [T-2 Toxin results in decreased cellular metabolic process], in Hippocampus, Neurons, Cell Line, Transformed (PMID 39617286)
- Dimethyl Fumarate inhibits the reaction [[sodium aescinate affects creatinine metabolic process] which results in increased abundance of Creatinine], in Serum (PMID 38364601)
- Dimethyl Fumarate inhibits the reaction [[sodium aescinate affects cysteine metabolic process] which results in decreased abundance of Cysteine], in Kidney (PMID 38364601)
- Dimethyl Fumarate inhibits the reaction [1-Methyl-4-phenyl-1,2,3,6-tetrahydropyridine results in decreased dopamine biosynthetic process], in Corpus Striatum (PMID 27277809)
- NFE2L2 protein affects the reaction [Dimethyl Fumarate inhibits the reaction [1-Methyl-4-phenyl-1,2,3,6-tetrahydropyridine results in decreased dopamine biosynthetic process]], in Corpus Striatum (PMID 27277809)
- Dimethyl Fumarate inhibits the reaction [Ethanol affects glucose homeostasis], in Blood (PMID 30248482)
- Dimethyl Fumarate results in decreased glutathione biosynthetic process, in Embryo, Mammalian, Fibroblasts, Cells, Cultured (PMID 27277809)
- Dimethyl Fumarate inhibits the reaction [[sodium aescinate affects glutathione metabolic process] which results in decreased abundance of Glutathione], in Kidney (PMID 38364601)
- Dimethyl Fumarate inhibits the reaction [Oxygen results in increased leukocyte migration involved in inflammatory response], in Lung, Neutrophils (PMID 30529165)
- Dimethyl Fumarate inhibits the reaction [sodium aescinate results in increased negative regulation of glutathione peroxidase activity], in Kidney (PMID 38364601)
- Dimethyl Fumarate inhibits the reaction [1-Methyl-4-phenyl-1,2,3,6-tetrahydropyridine results in decreased neuron death], in Pars Compacta (PMID 27277809)
- Dimethyl Fumarate inhibits the reaction [1-Methyl-4-phenyl-1,2,3,6-tetrahydropyridine results in increased neuron death], in Pars Compacta (PMID 27277809)
- NFE2L2 protein affects the reaction [Dimethyl Fumarate inhibits the reaction [1-Methyl-4-phenyl-1,2,3,6-tetrahydropyridine results in increased neuron death]], in Pars Compacta (PMID 27277809)
- Dimethyl Fumarate inhibits the reaction [[sodium arsenite co-treated with CSF1R protein co-treated with TNFSF11 protein] results in increased osteoclast differentiation], in RAW 264.7 Cells (PMID 30742845)
- Dimethyl Fumarate inhibits the reaction [Lipopolysaccharides results in increased positive regulation of nitric oxide biosynthetic process], in Microglia, Cell Line (PMID 23942037)
- Dimethyl Fumarate inhibits the reaction [Lipopolysaccharides results in increased prostaglandin production involved in inflammatory response], in Microglia, Cell Line (PMID 23942037)
- Dimethyl Fumarate inhibits the reaction [[Lipopolysaccharides results in increased prostaglandin production involved in inflammatory response] which results in increased abundance of Dinoprostone], in Microglia, Cell Line (PMID 23942037)
- Dimethyl Fumarate inhibits the reaction [1-Methyl-4-phenyl-1,2,3,6-tetrahydropyridine results in increased protein oxidation], in Corpus Striatum (PMID 27277809)
- Dimethyl Fumarate inhibits the reaction [T-2 Toxin results in increased pyroptosis], in Hippocampus, Neurons, Cell Line, Transformed (PMID 39617286)
